Protoporphyrin-IX biosynthesis in Escherichia coli O1:K1 / APEC

Class: Porphyrin-containing compound metabolism

Sub-pathway: 5-aminolevulinate from L-glutamyl-tRNA(Glu)
Step 1 of 2: Glutamyl-tRNA reductase, gene hemA (Ecok1_11330), UniProt A1AAD7, EC 1.2.1.70
  (S)-4-amino-5-oxopentanoate + tRNA(Glu) + NADP(+) = L-glutamyl-tRNA(Glu) + NADPH + H(+) [RHEA:12344]
  Evidence for the pathway: by sequence model
Step 2 of 2: Glutamate-1-semialdehyde 2,1-aminomutase, gene hemL (Ecok1_01460), UniProt A1A7K0, EC 5.4.3.8
  (S)-4-amino-5-oxopentanoate = 5-aminolevulinate [RHEA:14265]
  Cofactors: pyridoxal 5'-phosphate
  Location: Cytoplasm
  Evidence for the pathway: by sequence model

Sub-pathway: coproporphyrinogen-III from 5-aminolevulinate
Step 4 of 4: Uroporphyrinogen decarboxylase, gene hemE (Ecok1_39640), UniProt A1AIG8, EC 4.1.1.37
  uroporphyrinogen III + 4 H(+) = coproporphyrinogen III + 4 CO2 [RHEA:19865]
  Location: Cytoplasm
  Function: Catalyzes the decarboxylation of four acetate groups of uroporphyrinogen-III to yield coproporphyrinogen-III.
  Evidence for the pathway: by sequence model

Sub-pathway: protoporphyrinogen-IX from coproporphyrinogen-III (O2 route)
Step 1 of 1: Oxygen-dependent coproporphyrinogen-III oxidase, gene hemF (Ecok1_23460), UniProt A1ADV0, EC 1.3.3.3
  coproporphyrinogen III + O2 + 2 H(+) = protoporphyrinogen IX + 2 CO2 + 2 H2O [RHEA:18257]
  Cofactors: Mn(2+)
  Location: Cytoplasm
  Evidence for the pathway: by sequence model
